# PI4K2A
Organism: Homo sapiens
Identifier: Q9BTU6
Protein name: Phosphatidylinositol 4-kinase type 2-alpha

Regulation collected from pathway and interaction resources:
DVL1 (Segment polarity protein dishevelled homolog DVL-1) activates PI4K2A [NetPath, SPIKE, Wang; PMID 19561074]
Signalling regulators without a cited paper, each activates PI4K2A: DVL2, DVL3, FZD5, LRP6, SUCLA2, WNT3A [Wang]
Binding partners, no direction known: GABARAP [HINT, SPIKE; PMID 20562859, 33961781]; GABARAPL2 [SPIKE; PMID 20562859]; PI4K2A [HINT, NetPath; PMID 24675427, 19561074]

Intercellular roles and location: intracellular, plasma membrane, receptor
NetPath pathways: Thymic stromal lymphopoietin (TSLP); Wnt